Reaction: Peptidoglycan + undecaprenyl diphosphate = Undecaprenyl-diphospho-N-acetylmuramoyl-(N-acetylglucosamine)-L-ala-D-glu-meso-2,6-diaminopimeloyl-D-ala-D-ala
Not balanced or not checked.
Compounds:
- Peptidoglycan (MNXM1092936; biggM:e11)
- undecaprenyl diphosphate (MNXM1364680; chebi:53042), C55H92O7P2, charge 0, SMILES CC(C)=CCCC(C)=CCCC(C)=CCCC(C)=CCCC(C)=CCCC(C)=CCCC(C)=CCCC(C)=CCCC(C)=CCCC(C)=CCCC(C)=CCOP(=O)(O)OP(=O)(O)O
- Undecaprenyl-diphospho-N-acetylmuramoyl-(N-acetylglucosamine)-L-ala-D-glu-meso-2,6-diaminopimeloyl-D-ala-D-ala (MNXM739668; biggM:uaagmda), C95H152N8O28P2, charge -4, SMILES CC(=O)NC1C(OC2C(CO)OC(OP(=O)([O-])OP(=O)([O-])OCC=C(C)CCC=C(C)CCC=C(C)CCC=C(C)CCC=C(C)CCC=C(C)CCC=C(C)CCC=C(C)CCC=C(C)CCC=C(C)CCC=C(C)C)C(NC(C)=O)C2OC(C)C(=O)NC(C)C(=O)NC(CCC(=O)[O-])C(=O)NC(CCCC([NH3+])C(=O)[O-])C(=O)NC(C)C(=O)NC(C)C(=O)[O-])OC(CO)C(O)C1O

The same reaction in each source database:
- BiGG: H+ + Undecaprenyl diphosphate + Peptidoglycan = Undecaprenyl-diphospho-N-acetylmuramoyl-(N-acetylglucosamine)-L-ala-D-glu-meso-2,6-diaminopimeloyl-D-ala-D-ala

Names: Peptidoglycan subunit synthesis Synechocystis sp. PCC6803

Source identifiers: BiGG PPTGS_Syn_1
MetaNetX MNXR162310
